THF-L-glutamate (cpd06227) in ModelSEED biochemistry

formula C29H33N9O12, charge -4, mass 571.0

Synonyms: (6S)-H4PteGlu(n); THF-polyglutamate; Tetrahydrofolyl-[Glu](n); Tetrahydrofolyl-[Glu](n+1); Tetrahydrofolyl-[Glu](n-1); Tetrahydropteroyl-[gamma-Glu]n; Tetrahydropteroyl-[gamma-Glu]n+1

KEGG C03541; BiGG thfglu

Formed in:
- ATP + L-Glutamate + Tetrahydrofolate <=> ADP + Phosphate + H+ + THF-L-glutamate (rxn00689, EC 6.3.2.17)
- ATP + L-Glutamate <=> ADP + Phosphate + THF-L-glutamate (rxn15454, EC 6.3.2.17)
Consumed in:
- THF-L-glutamate <=> Tetrahydrofolate + Poly-L-glutamate (rxn06628, EC 3.4.19.9)
- H+ + THF-L-glutamate <=> Tetrahydrofolate + Poly-gamma-D-glutamate (rxn31251, EC 3.4.19.9)
- 2 H+ + 3 THF-L-glutamate <=> 3 Tetrahydrofolate + Poly-L-glutamate (rxn31447)
- THF-L-glutamate <=> Tetrahydrofolate + C05930 (rxn31679, EC 3.4.19.9)
- H2O + THF-L-glutamate <=> L-Glutamate + Tetrahydrofolate (rxn39454)